A biochemical reaction

## Equation
2-Hydroxy-5-methyl-1-naphthoate + 2 Reduced ferredoxin + 2 H+ + Oxygen <=> 2,7-Dihydroxy-5-methyl-1-naphthoate + 2 Oxidized ferredoxin + H2O

## Compounds
  H2O (C00001, H2O)
  Oxygen (C00007, O2)
  H+ (C00080, H)
  Reduced ferredoxin (C00138)
  Oxidized ferredoxin (C00139)
  2-Hydroxy-5-methyl-1-naphthoate (C20856, C12H10O3)
  2,7-Dihydroxy-5-methyl-1-naphthoate (C20857, C12H10O4)

## Substrate-product pairs
  2-Hydroxy-5-methyl-1-naphthoate / 2,7-Dihydroxy-5-methyl-1-naphthoate (RC00490)

## Pathways
  Biosynthesis of enediyne antibiotics (map01059)
  Metabolic pathways (map01100)
  Biosynthesis of secondary metabolites (map01110)

## Modules
  Neocarzinostatin naphthoate moiety biosynthesis, malonyl-CoA => 2-hydroxy-5-methyl-1-naphthoate => 2-hydroxy-7-methoxy-5-methyl-1-naphthoyl-CoA (M00830)

This reaction is 2-hydroxy-5-methyl-1-naphthoate,reduced ferredoxin:oxygen oxidoreductase (7-hydroxylating).
KEGG reaction R10796

## Enzymes
  1.14.99.50 gamma-glutamyl hercynylcysteine S-oxide synthase (EC 1.14.15.31)

## Orthologs
  2-hydroxy-5-methyl-1-naphthoate 7-hydroxylase (ncsB3, K20420)

## Cross-references
  RHEA: 42831
